SynGO synapse annotation of Hcn1
GO-CAM causal activity model. Organism: Mus musculus.
Rationale: Fig.3: - "Immunoparticles for HCN1 along the extrasynaptic plasma membrane (e.g. arrows) of dendritic spines (s) and shafts (Den) establishing synapses with excitatory terminals" - "Pre-synaptic HCN1 subunits in excitatory terminals were mainly located in the active zone (b)" literal: "To determine if HCN1 subunits are located on EC synaptic terminals, we carried out electron microscopy studies using a pre-embedding immunogold method (see Methods). We counted 2752 particles in the medial EC from sections obtained from 3 wildtype mice. 72.2 ± 0.8% of HCN1 immunogold particles were observed along the extra-synaptic plasma membrane of dendritic shafts and spines (Fig 3a, e), confirming that HCN channels are largely present in EC dendrites. Interestingly, 27.8 ± 1.0% of immunogold particles were located at pre-synaptic sites (Fig 3b, e).". Experimental description: - "We found that HCN1 subunits are also localized to the active zone of mature asymmetric synaptic terminals targeting mouse entorhinal cortical layer III pyramidal neurons"

Annotated activities:
1. activity of Hcn1 [electron microscopy, immunodetection assay: PMID 21358644]
   occurs in: presynaptic active zone membrane (part of neocortex) [PMID 21358644]

Gene products: Hcn1